EC 3.1.8.2: diisopropyl-fluorophosphatase (BRENDA) (part 4 of 4)
Reaction: diisopropyl fluorophosphate + H2O = Diisopropyl phosphate + fluoride

Yun, H.; Yu, J.; Kim, S.; Lee, N.; Lee, J.; Lee, S.; Kim, N.D.; Yu, C.; Rho, J. Expression and purification of biologically active recombinant human paraoxonase 1 from a Drosophila S2 stable cell line (2017), Protein Expr. Purif., 131, 34-41 .
Organisms: Homo sapiens
Protein: PON1 (P27169)
Natural substrates and products: diisopropyl fluorophosphate + H2O -> diisopropyl phosphate + fluoride
Substrates and products: diisopropyl fluorophosphate + H2O -> diisopropyl phosphate + fluoride (spectrophotometric determination with phenol red); human PON1 is a calcium-dependent promiscuous enzyme (phosphotriesterase, arylesterase and lactonase) with a wide range of substrates. Human PON1 is capable of hydrolyzing a broad range of organophosphorus compounds, including paraoxon, diisopropylfluorophosphate (DFP) and nerve agents such as sarin, soman and VX
Metals and ions: Ca2+ (dependent on)
KM: 3.63 mM for diisopropyl fluorophosphate (pH 10.5, 25°C, recombinant PON1 wild-type enzyme); 4.7 mM for diisopropyl fluorophosphate (pH 10.5, 25°C, recombinant PON1-hFc fusion enzyme)
kcat: 9.69 s-1 for diisopropyl fluorophosphate (pH 10.5, 25°C, recombinant PON1 wild-type enzyme); 20.35 s-1 for diisopropyl fluorophosphate (pH 10.5, 25°C, recombinant PON1-hFc fusion enzyme)
kcat/KM: 2.67 mM-1 s-1 for diisopropyl fluorophosphate (pH 10.5, 25°C, recombinant PON1 wild-type enzyme); 4.33 mM-1 s-1 for diisopropyl fluorophosphate (pH 10.5, 25°C, recombinant PON1-hFc fusion enzyme)
Specific activity: 13.8 µmol/min/mg (purified recombinant PON1 wild-type enzyme, pH 10.5, 25°C, substrate diisopropyl fluorophosphate); 17.95 µmol/min/mg (purified recombinant PON1-hFc fusion enzyme, pH 10.5, 25°C, substrate diisopropyl fluorophosphate)
Localisation: extracellular (the enzyme circulates in the blood bound to high-density lipoprotein (HDL))
Source tissue: liver (primarily expressed in liver)
Variants: the catalytic efficiency of the recombinant human paraoxonase 1 fused to human immunoglobulin Fc domain, i.e. recombinant PON1-hFc, towards diisopropyl fluorophosphate (DFP) and paraoxon hydrolysis is 1.63 and 1.24fold higher, respectively, than the recombinant human wild-type PON1
pH optimum: 8 (assay at)
Temperature optimum: 25 °C (assay at)
pH stability: 5-10 (the pH stability of activity of recombinant PON1-hFc is similar compared to recombinant wild-type PON1, highest stability at pH 7.0-8.0, profiles overview)
Thermal stability: 30-60 °C (the thermostability of hydrolytic activity of recombinant PON1-hFc is slightly increased compared to recombinant wild-type PON1, inactivation of PON1 at 55°C, inactivation of PON1-hFc at 60°C, profiles overview)
Cloning: gene PON1, recombinant expression of the human paraoxonase 1 in Drosophila melanogaster S2 stable cell line with induction by CuSO4 for 14 days. The recombinant human PON1 is fused with the human immunoglobulin Fc domain (PON1-hFc) to improve protein stability and purification efficiency, method optimization, overview. Recombinant expression of His-tagged enzyme in Escherichia coli strain BL21(DE3) harboring the pGTf2 plasmid expressing GroEL-GroES and TF chaperones
Purification: recombinant human paraoxonase 1 fused to human immunoglobulin Fc domain from Drosophila melanogaster S2 cells by protein A affinity chromatography and dialysis. Recombinant His-tagged enzyme from Escherichia coli strain BL21(DE3) by nickel affinity chromatography and dialysis
Names used: DFPase; cf. EC 3.1.8.1; PON1

Xu, C.; Yang, L.; Yu, J.; Liao, R. What roles do the residue Asp229 and the coordination variation of calcium play of the reaction mechanism of the diisopropyl-fluorophosphatase? A DFT investigation (2016), Theoret. Chem. Accounts, 135, 1-11.
Organisms: Loligo vulgaris
Protein: Q7SIG4
Reaction and mechanism: diisopropyl fluorophosphate + H2O = diisopropyl phosphate + fluoride (the catalytic mechanism of DFPase is investigated using the hybrid density functional theory method B3LYP with a large quantum chemical model of the active site abstracted from the X-ray crystal structure. For the first step, two different pathways are considered: (1) residue Asp229 as a nucleophile inline attacks on the phosphorus center and (2) an activated water molecule as the nucleophile attacks on the phosphorus center. Both the Asp229 and the activated water molecule are capable of proceeding nucleophilic attack on the substrate in the presence of Ca2+ ion with the associated barriers 14.8 and 6.0 kcal/mol, respectively. The latter is much easier to perform the nucleophile attack. From the phosphoenzyme intermediate with the hexa-coordinated Ca2+, the uncoordinated Glu21 functions as a general base activated an additional water molecule to attack the carbon center of Asp229 and make the phosphate release. Residues Asn120 and Asn175 promote the elimination of the fluoride via donating strong hydrogen bonds. Residue Asp229 plays a dual role during the hydrolysis reaction process, either as a nucleophile or as a general base to activate the water nucleophile. The role of the calcium ion is providing a necessary conformation of the active site, facilitating the nucleophile formation and substrate orientation)
Natural substrates and products: diisopropyl fluorophosphate + H2O -> diisopropyl phosphate + fluoride
Substrates and products: DFPase from Loligo vulgaris effectively catalyzes the hydrolysis of the bond between phosphorus and the fluoride (or cyanide) leaving group
Metals and ions: Ca2+ (required, Ca2+ ion in active site, coordinated to the moiety of DFP, two glutamines (Asn120 and Asn175), two negatively charged residues (Asp229 and Glu21), and two water molecules, thus completes its hepta-coordinated. Therefore, the metal ion plays an essential role in the precise orientation and activation of the substrate. The active site solvent molecule coordinating the catalytic calcium ion is identified as a water molecule other than a hydroxide)
Function: residue Asp229 plays a role in the coordination variation of calcium during the reaction. Quantum mechanical/molecular mechanical umbrella sampling simulations displays that the hydrolysis of diisopropyl fluorophosphate (DFP) and (S)-sarin processes by DFPase presents two different reaction pathways involving nucleophilic attack by Asp229 or an activated water on phosphorus. Modeling of active site and reaction mechanism with nucleophile Asp229 and coordinating Ca2+, detailed overview. Optimized geometries for the intermediates, transition state, and product for the hydrolysis step of DFPase; physiological function (the enzyme efficiently catalyze the hydrolysis of the substrate diisopropyl fluorophosphate and a wide range of organophosphorus nerve agents, including soman, sarin, and tabun)
Source tissue: head ganglion
Variants: Asp229/Asn120 (site-directed mutagenesis, the mutant shows impaired catalytic activity or decreased substrate binding affinity); Asp229/Asn175 (site-directed mutagenesis, the mutant shows impaired catalytic activity or decreased substrate binding affinity); Glu21/Asn120 (site-directed mutagenesis, the mutant shows impaired catalytic activity or decreased substrate binding affinity); Glu21/Asn175 (site-directed mutagenesis, the mutant shows impaired catalytic activity or decreased substrate binding affinity); the kinetic measurements of enzyme mutants show that the double mutants Glu21/Asn120, Glu21/Asn175, Asp229/Asn120, and Asp229/Asn175 have impaired catalytic activity or decreased substrate binding affinity although their structures provide unchanged calcium coordination environment proving signification of suitable electrostatic effect of the active site for binding and catalysis
Subunits: x * 35000, SDS-PAGE
Names used: DFPase

Xu, C.; Yang, L.; Yu, J.; Liao, R. What roles do the residue Asp229 and the coordination variation of calcium play of the reaction mechanism of the diisopropyl-fluorophosphatase? A DFT investigation (2016), Theoret. Chem. Accounts, 135, 138 .
Organisms: Loligo vulgaris
Protein: Q7SIG4
Reaction and mechanism: diisopropyl fluorophosphate + H2O = diisopropyl phosphate + fluoride (the catalytic mechanism of DFPase is investigated using the hybrid density functional theory method B3LYP with a large quantum chemical model of the active site abstracted from the X-ray crystal structure. For the first step, two different pathways are considered: (1) residue Asp229 as a nucleophile inline attacks on the phosphorus center and (2) an activated water molecule as the nucleophile attacks on the phosphorus center. Both the Asp229 and the activated water molecule are capable of proceeding nucleophilic attack on the substrate in the presence of Ca2+ ion with the associated barriers 14.8 and 6.0 kcal/mol, respectively. The latter is much easier to perform the nucleophile attack. From the phosphoenzyme intermediate with the hexa-coordinated Ca2+, the uncoordinated Glu21 functions as a general base activated an additional water molecule to attack the carbon center of Asp229 and make the phosphate release. Residues Asn120 and Asn175 promote the elimination of the fluoride via donating strong hydrogen bonds. Residue Asp229 plays a dual role during the hydrolysis reaction process, either as a nucleophile or as a general base to activate the water nucleophile. The role of the calcium ion is providing a necessary conformation of the active site, facilitating the nucleophile formation and substrate orientation)
Natural substrates and products: diisopropyl fluorophosphate + H2O -> diisopropyl phosphate + fluoride
Substrates and products: DFPase from Loligo vulgaris effectively catalyzes the hydrolysis of the bond between phosphorus and the fluoride (or cyanide) leaving group
Metals and ions: Ca2+ (required, Ca2+ ion in active site, coordinated to the moiety of DFP, two glutamines (Asn120 and Asn175), two negatively charged residues (Asp229 and Glu21), and two water molecules, thus completes its hepta-coordinated. Therefore, the metal ion plays an essential role in the precise orientation and activation of the substrate. The active site solvent molecule coordinating the catalytic calcium ion is identified as a water molecule other than a hydroxide)
Function: residue Asp229 plays a role in the coordination variation of calcium during the reaction. Quantum mechanical/molecular mechanical umbrella sampling simulations displays that the hydrolysis of diisopropyl fluorophosphate (DFP) and (S)-sarin processes by DFPase presents two different reaction pathways involving nucleophilic attack by Asp229 or an activated water on phosphorus. Modeling of active site and reaction mechanism with nucleophile Asp229 and coordinating Ca2+, detailed overview. Optimized geometries for the intermediates, transition state, and product for the hydrolysis step of DFPase; physiological function (the enzyme efficiently catalyze the hydrolysis of the substrate diisopropyl fluorophosphate and a wide range of organophosphorus nerve agents, including soman, sarin, and tabun)
Source tissue: cranial ganglion
Variants: Asp229/Asn120 (site-directed mutagenesis, the mutant shows impaired catalytic activity or decreased substrate binding affinity); Asp229/Asn175 (site-directed mutagenesis, the mutant shows impaired catalytic activity or decreased substrate binding affinity); Glu21/Asn120 (site-directed mutagenesis, the mutant shows impaired catalytic activity or decreased substrate binding affinity); Glu21/Asn175 (site-directed mutagenesis, the mutant shows impaired catalytic activity or decreased substrate binding affinity); the kinetic measurements of enzyme mutants show that the double mutants Glu21/Asn120, Glu21/Asn175, Asp229/Asn120, and Asp229/Asn175 have impaired catalytic activity or decreased substrate binding affinity although their structures provide unchanged calcium coordination environment proving signification of suitable electrostatic effect of the active site for binding and catalysis
Subunits: x * 35000, SDS-PAGE
Names used: DFPase